Complex: Kinetochore MIS12 complex, Nnf1a variant
Organism: Drosophila melanogaster
Complex Portal accession: CPX-7681
Assembly: Heterotrimer

Required for normal chromosome alignment and segregation, kinetochore formation during mitosis, proper kinetochore microtubule attachments and for the spindle assembly checkpoint. Binds to the centromeric protein CENP-C (Q9VHP9) to create the foundation on which the mitotic kinetochore is constructed and enable the nucleation of the KMN (Knl1, Mis12, and Ndc80 complex) network.

Properties: Mis12 and Nnf1 form an elongated heterodimer that provides a base for all other interactions within the complex. The dimer is stabilized by coiled-coil interactions within the carboxy-termini of both Mis12 and Nnf1.

Gene Ontology: MIS12/MIND type complex (GO:0000444); attachment of spindle microtubules to kinetochore (GO:0008608); spindle pole (GO:0000922); kinetochore (GO:0000776); nucleus (GO:0005634)

Components:
nsl1 (UniProt A4V2Z1), 1 copy
Nnf1a (UniProt Q7JZC9), 1 copy
Mis12 (UniProt Q9VS01), 1 copy

Evidence: physical interaction evidence used in manual assertion (ECO:0000353); intact:EBI-40256045
References: PMID 26911623